SYM1 (SGD:S000004241)
Organism: Saccharomyces cerevisiae S288C
Type: Gene Ontology causal activity model

Annotated activities:
- SYM1 has no recorded molecular function [GO_REF:0000015]
- SYM1 acts in ethanol metabolic process [PMID 15189984]
Other statements:
- SYM1 (located in mitochondrial inner membrane) [PMID 23045398]
- SYM1 (located in mitochondrion) [PMID 16823961]